Complex: 5-hydroxytryptamine receptor 2A
Organism: Homo sapiens
Source: CORUM
Cell line: HEK293 cells
Purification: fluorescent resonance energy transfer
Reference: PMID 20831885
Synonyms: HTR2A homodimer
Functions: G protein-coupled receptor signaling pathway; serotonin receptor signaling pathway; G protein-coupled serotonin receptor signaling pathway
Drugs: Aripiprazole is the first next-generation atypical antipsychotic with a mechanism of action that differs from currently marketed typical and atypical antipsychotics. Aripiprazole displays properties of an agonist and antagonist in animal models of dopaminergic hypoactivity and hyperactivity, respectively. The results, together with previous studies demonstrating partial agonist activity at serotonin 5-hydroxytryptamine (5-HT)1A receptors and antagonist activity at 5-HT2A receptors, support the identification of aripiprazole as a dopamine-serotonin system stabilizer (PMID: 12065741). Brexpiprazole is an oral atypical antipsychotic agent approved for the treatment of schizophrenia in the EU (in adult patients) and the USA, as well as in some other countries, including Japan. Like aripiprazole, it is a partial agonist at dopamine D2 and serotonin 5-HT1A receptors and an antagonist at serotonin 5-HT2A receptors (PMID: 30671869). At clinically relevant doses, flibanserin acts predominantly at 5-HT(1A) receptors as an agonist and secondarily at 5-HT(2A) receptors as an antagonist (PMID: 20840530). Cariprazine is a dopamine D3 and D2 receptor partial agonist, with a preference for the D3 receptor. Cariprazine is also a partial agonist at the serotonin 5-HT1A receptor and acts as an antagonist at 5-HT2B and 5-HT2A receptors (PMID: 27440212). Aripiprazole lauroxil is a long-acting intramuscular injection that works as a combination of partial agonist activity at D2 and 5-HT1A receptors combined with antagonist activity at 5-HT2A receptors (PMID: 34287335). Blonanserin is an atypical antipsychotic agent with dopamine D(2)/serotonin 5-HT(2A) antagonistic properties (PMID: 22691713). Atypical or second-generation antipsychotics, such as Risperidone and Clozapine predominantly block dopaminergic D2 and serotonin receptor 2A (5-HT2A) neurotransmission (PMID: 38387714). TNX-102 SL is a bedtime sublingual formulation of cyclobenzaprine with potent binding and antagonist activity at 5-HT2A, alpha1-adrenergic, H1 histaminergic, and M1 muscarinic receptors, which play roles in the pharmacological management of sleep disturbances (PMID: 38350291). Blockage of 5-HT2A receptors with ketanserin or droperidol induces a weak anti-asthmatic effect (PMID: 10637649). Antipsychotic drugs (APDs) used in the treatment of schizophrenia may be classified as typical or atypical APDs. Atypical APDs elicit fewer extrapyramidal symptoms (EPS) than typical APDs at clinically equivalent dosages. The atypical APDs also have other advantages, e.g. the ability to improve cognition and a greater antidepressant action. Most of the available atypical APDs (clozapine, quetiapine, risperidone, olanzapine, and ziprasidone), as well as some of those in development, e.g. iloperidone, ORG-5222, perospirone, and blonanserin, are more potent antagonists of serotonin (5-HT)2A receptors compared to their ability to antagonize dopamine (DA) D2 receptors (PMID: 12664192). Antipsychotic-induced akathisia can be difficult to manage and may respond to mirtazapine based on its antagonist activity at the serotonin 5-HT(2A)/5-HT(2C) receptors (PMID: 18460588). Nefazodone (NEF), a 5-HT2A/2C antagonist antidepressant, is extensively metabolized in the human body to hydroxy NEF (OH-NEF), p-hydroxy NEF (pOH-NEF), a dione metabolite, and via cleavage of the molecule to m-chlorophenyl-piperazine (mCPP) and BMY-33604 (PMID: 8730981). Sertindole is an antipsychotic drug with high affinity for dopamine D2, alpha-1-adrenoceptors and serotonin 5-HT2A and 5-HT2c receptors. The 5-HT2c receptor component of sertindole may be clinically relevant as this receptor subtype is implicated in regulation of anxiety, cognition/memory and brain plasticity (PMID: 11594443). Spiperone is a widely used pharmacological tool that acts as a potent dopamine D2, serotonin 5-HT1A, and serotonin 5-HT2A antagonist. Although spiperone also binds at 5-HT2C receptors, it is one of the very few agents that display some (ca. 1000-fold) binding selectivity for 5-HT2A versus 5-HT2C receptors (PMID: 9836624). At h5-HT2A receptors, terguride, lisuride, bromocriptine, cabergoline, and pergolide displayed potent agonist properties, whereas apomorphine and roxindole were antagonists and piribedil was inactive. Only pergolide and cabergoline displayed pronounced agonist properties at h5-HT2B receptors. At 5-HT2C receptors, lisuride, bromocriptine, pergolide, and cabergoline were efficacious agonists, apomorphine and terguride were antagonists, and piribedil was inactive (PMID: 12388668). The antidepressant trazodone is a 5-HT 2A/2C receptor antagonist (PMID: 15614572). Asenapine is a new atypical antipsychotic medication with high affinity for dopamine D2 and 5HT2A receptors that has been approved by the FDA in adults for the acute treatment of schizophrenia in the USA. Asenapine acts as an dopamine D2, 5HT2A, HT2C, and 5HT7 antagonist (PMID: 20642375). Paliperidone extended-release tablet (paliperidone ER) is a centrally active dopamine D(2)- and serotonergic 5-HT(2A)-receptor antagonist that is registered for the treatment of schizophrenia (PMID: 19713555). Lurasidone has antagonistic effects on the dopamine D2, 5-hydroxytryptamine (5-HT)2A, and 5-HT7 receptors and a partial agonistic effect on the 5-HT1A receptor with low affinities for muscarinic M1, histamine H1, and a1 adrenergic receptors (PMID: 37789971). Paliperidone palmitate is the palmitate ester of paliperidone, the major metabolite of risperidone, and is formulated as a long-acting injection for intramuscular use. Its pharmacology is comparable to risperidone, having D2 and 5-HT(2A) receptor antagonist activity (PMID: 18973393). Pimavanserin, a 5-hydroxytryptamine 2A receptor inverse agonist, reverses prepulse inhibition deficits in the nucleus accumbens and ventral hippocampus (PMID: 34666074). Lumateperone acts syn-ergistically through multiple systems (serotonergic, dopaminergic and glutamatergic), thus representing a unique approach for the therapeutic management of a range of neuropsychiatric disorders. It possesses a potent antagonistic activity at 5-hydroxytryptamine (serotonin) 2A (5-HT2A) receptors and also binds to dopamine (D1, D2) receptors with partial agonism at presynaptic D2 receptors and postsynaptic antagonism. Further, preclinical data demonstrated that lumateperone uniquely acts as an indirect modulator of glutamatergic phosphoprotein with D1-dependent augmentation of both NMDA and AMPA activity via the mammalian target of rapamycin (mTOR) pathway, mechanisms thought to predict potent and rapid antidepressant effects (PMID: 30596390).

Subunits (1):
- HTR2A (5-hydroxytryptamine receptor 2A): 5-hydroxytryptamine receptor 2A; 2 copies
